Organism: Corynebacterium urealyticum DSM 7109
Source: RegPrecise 3
Regulator type: Transcription factor
Regulation mode: repressor, activator
Size: 26 genes in 11 operons
Method: comparative genomics reconstruction; positions are relative to the first gene's start codon

Regulated operons:
- cg1405. Site: TTGTGTTAGCCTAACCTAA at -79 (score 5.2). Genes: cg1405 (cur_1524): hypothetical protein.
- mbtH-cg1089-cg1088. Site: TTAGGTTATGCTAAGTTAA at -102 (score 5). Genes: mbtH (cur_0325): Conserved short polypeptide; cg1089 (cur_0326): Predicted multidrug export ABC trasporter, ATP-binding protein 1; cg1088 (cur_0327): Predicted multidrug export ABC trasporter, ATP-binding protein 2.
- pvdA-pstX. Site: ATAGGTTAGCCTACCCTTT at -69 (score 5.1). Genes: pvdA (cur_0328): L-ornithine 5-monooxygenase (EC 1.14.13.59); pstX (cur_0329): Peptide synthetase.
- feoA-feoB. Site: TAAGGTTAGCCTTAGTAAA at -115 (score 4.5). Genes: feoA (cur_1149): Ferrous iron transport protein A; feoB (cur_1150): Ferrous iron transport protein B.
- hmuT-hmuU-hmuV-hmuO. Sites: CTAGGTTATGCTAACCTCA at -74 (score 4.6); CGAGGTTAACCTAACCTAT at -54 (score 4.7). Genes: hmuT (cur_1667): Heme ABC transporter, substrate-binding protein; hmuU (cur_1668): Heme ABC transporter, permease protein; hmuV (cur_1669): Heme ABC transporter, ATP-binding protein; hmuO (cur_1670): Heme oxygenase (EC 1.14.99.3).
- fes. Site: TTAGCTTAGGTTTACCTAT at -49 (score 5.1). Genes: fes (cur_0330): Enterochelin esterase.
- fhuB-fhuC-fhuA. Site: TTTGATTAGGCTTACCTTG at -76 (score 4.7). Genes: fhuB (cur_0337): Fe-siderophores ABC transporter, permease protein 2; fhuC (cur_0336): Fe-siderophores ABC transporter, permease protein 1; fhuA (cur_0335): Fe-siderophores ABC transporter, ATP-binding protein.
- feuC-feuA. Site: AAAGGAAAGGTTAGCTTTT at -17 (score 4.4). Genes: feuC (cur_0912): Petrobactin ABC transporter, permease protein 2; feuA (cur_0913): Petrobactin ABC transporter, ATP-binding protein.
- fxbA-ceuA. Site: ATAGGTAAACCTAAGCTAA at -74 (score 5). Genes: fxbA (cur_0331): Ferric exochelin biosynthesis protein; ceuA (cur_0332): Fe-siderophore ABC transporter, substrate-binding protein.
- feuS-feuB. Sites: TTAGGCTTGCCTATCTTCA at -61 (score 4.4); TTAGGGCAAGCTAACCTTG at -16 (score 4.8). Genes: feuS (cur_0910): Petrobactin ABC transporter, substrate-binding protein; feuB (cur_0911): Petrobactin ABC transporter, permease protein 1.
- fecS-fecB-fecC-fecA. Site: TATGGTTAGGCTAGCCTTG at -160 (score 5.2). Genes: fecS (cur_1555): Predicted iron-siderophore ABC transporter, substrate-binding protein; fecB (cur_1554): Predicted iron-siderophore ABC transporter, permease protein 1; fecC (cur_1553): Predicted iron-siderophore ABC transporter, permease protein 2; fecA (cur_1552): Predicted iron-siderophore ABC transporter, substrate-binding protein.

Regulon: DtxR regulon
Biological process: Iron homeostasis
Effector: Iron ion, (Fe2+)
Regulator family: DtxR
Regulator locus tag: cur_0893
Regulog: DtxR - Corynebacteriaceae
